# Idiopathic generalized epilepsy
Organism: Homo sapiens
Source: DisGeNet, disease

Members (5):
1. CACNB4, CASR, CLCN2, GABRD, SLC12A5